Caption: NAD+ metabolism in eukaryotic cells. NAD+ anabolism from tryptophan occurs by the de novo kynurenine pathway (KP). NAD+ precursors via the salvage pathway include nicotinamide (NAM), nicotinic acid (NA), nicotinamide riboside (NR), and nicotinic acid riboside (NAR). The enzyme nicotinamide phosphoribosyltransferase (NAMPT) converts NAM to nicotinamide mononucleotide (NMN). Nicotinamide mononucleotide adenylyltransferase (NMNAT1-3) converts NMN to NAD+. NAM can be methylated to N-methyl-nicotinamide (MeNAM) by the action of nicotinamide N-methyltransferase (NNMT). NADH represents the reduced form of NAD+. NADP+ is the phosphorylated form of NAD+. NADP+ can be reduced to NADPH by NAD kinases (NADK1,2). PARPs, Sirtuins, and CD38 NAD+ glycohydrolases are known as NAD+ consumers, leading to the generation of NAM. Nicotinic acid phosphoribosyltransferase (NAPRT) converts NA to nicotinic acid mononucleotide (NAMN), which is then converted to NAD+ by NMNAT1-3. NAR needs to be converted to NAMN to yield NAD+synthesis via nicotinamide riboside kinases (NRK1,2). NRK1,2 also convert NR to NMN. NAR can form NA via purine nucleoside phosphorylase (PNP). PNP are also capable of converting NR to NAM.
Paper: NADomics: Measuring NAD+ and Related Metabolites Using Liquid Chromatography Mass Spectrometry. Nady Braidy, et al. Life (Basel). 2021 Jun;11(6):512. PMC8230230, F1
Pathway figure: NADomics: Measuring NAD+ and Related Metabolites Using Liquid Chromatography Mass Spectrometry
